Regulon: T-box(Asn) regulon
Species: Clostridium sp. L2-50
Database: RegPrecise 3
Biological process: Amino acid metabolism
Effector: Asn-tRNA
Regulator family: RF00230
Regulog: T-box(Asn) - Clostridiaceae
Regulator type: RNA regulatory element
Size: 1 genes in 1 operons
Method: comparative genomics reconstruction; positions are relative to the first gene's start codon

Regulated operons:
Operon aspS
  Element: TGAAAAGGCGAAGAC... at -288 (score 43.3); GAGATGACCGGAAAA... at -151 (score 41.3)
  aspS (CLOL250_01449): Aspartyl-tRNA synthetase (EC 6.1.1.12)
